TIP41 (SGD:S000006244)
GO-CAM causal activity model. Organism: Saccharomyces cerevisiae S288C.

Annotated activities:
- TIP41 has no recorded molecular function [GO_REF:0000015]
Other statements:
- TIP41 (located in cytoplasm) [PMID 14562095]
- TIP41 (located in nucleus) [PMID 14562095]